5-iodo-3-((3,5-dibromo-4-hydroxyphenyl)methylene)-2-indolinone
Mus musculus, Comparative Toxicogenomics Database, MeSH C489251

Interactions in context:
- 5-iodo-3-((3,5-dibromo-4-hydroxyphenyl)methylene)-2-indolinone inhibits the reaction [carnosol results in increased expression of TH protein] (PMID 17047462)

Effects on cell and tissue processes:
- 5-iodo-3-((3,5-dibromo-4-hydroxyphenyl)methylene)-2-indolinone inhibits the reaction [Rotenone results in decreased positive regulation of myoblast fusion], in Myoblasts, Skeletal, Cells, Cultured (PMID 25827955)
